Organism: Homo sapiens
Type: enzyme
EC: 1.1.1.300
General function: Involved in oxidoreductase activity
Specific function: Exhibits an oxidoreductive catalytic activity towards retinoids. Most efficient as an NADPH-dependent retinal reductase. Displays high activity toward 9-cis and all-trans-retinol. No steroid dehydrogenase activity detected
Domains: adh_short (PF00106)

Associated metabolites:
NADPH

Gene Ontology:
Function: binding; catalytic activity; oxidoreductase activity
Process: metabolic process; oxidation reduction

References:
PMID 15489334, PMID 12975309, PMID 12226107

Protein: Retinol dehydrogenase 14 (gene RDH14, UniProt Q9HBH5, HMDBP05440, locus 2p24.2); also called Alcohol dehydrogenase PAN2